Kinetic measurements of one enzymatic reaction
Escherichia coli: ribulose-phosphate 3-epimerase (EC 5.1.3.1), alsE (P32719). Source: Structural basis for substrate specificity in phosphate binding (beta/alpha)8-barrels: D-allulose 6-phosphate 3-epimerase from Escherichia coli K-12 (PMID 18700786).
  forward direction; cofactor Co2+; pH 7.5; concentration(D-Ribulose 5-phosphate) 6.25e-05 to 0.02 M, kcat/Km(D-Ribulose 5-phosphate) 670 M^-1 s^-1, kcat 2 ± 0.8 s^-1, Km(D-Ribulose 5-phosphate) 0.003 ± 0.0003 M
  forward direction; cofactor Mn2+; kcat/Km(D-Ribulose 5-phosphate) 190 M^-1 s^-1, concentration(D-Ribulose 5-phosphate) 6.25e-05 to 0.02 M
  forward direction; cofactor Zn2+; kcat/Km(D-Ribulose 5-phosphate) 390 M^-1 s^-1, concentration(D-Ribulose 5-phosphate) 6.25e-05 to 0.02 M
  forward direction; cofactor Co2+; concentration(D-Ribulose 5-phosphate) 6.25e-05 to 0.02 M, Km(D-Ribulose 5-phosphate) 0.0039 ± 0.0005 M, kcat 130 ± 7 s^-1, kcat/Km(D-Ribulose 5-phosphate) 3.3e+04 M^-1 s^-1
  forward direction; cofactor Co2+; Km(D-Ribulose 5-phosphate) 0.0028 ± 0.0006 M, kcat 240 ± 14 s^-1, kcat/Km(D-Ribulose 5-phosphate) 8.5e+04 M^-1 s^-1, concentration(D-Ribulose 5-phosphate) 6.25e-05 to 0.02 M
  forward direction; cofactor Co2+; concentration(D-Ribulose 5-phosphate) 6.25e-05 to 0.02 M, kcat/Km(D-Ribulose 5-phosphate) 8.6e+04 M^-1 s^-1, kcat 440 ± 20 s^-1, Km(D-Ribulose 5-phosphate) 0.0051 ± 0.0005 M
Oryza sativa: ribulose-phosphate 3-epimerase (EC 5.1.3.1), Os09g0505700 (Q9SE42). Source: Identification, cloning, and properties of cytosolic D-ribulose-5-phosphate 3-epimerase from higher plants (PMID 10625676).
  forward direction; concentration(D-Ribulose 5-phosphate) 0.003 M, Vmax 0.2667 katal g^-1
Solanum tuberosum: ribulose-phosphate 3-epimerase (EC 5.1.3.1), Q43843. Source: Identification, cloning, and properties of cytosolic D-ribulose-5-phosphate 3-epimerase from higher plants (PMID 10625676).
  forward direction; concentration(D-Ribulose 5-phosphate) 0.003 M, Vmax 0.275 katal g^-1
Spinacia oleracea: ribulose-phosphate 3-epimerase (EC 5.1.3.1), RPE (Q43157). Source: Purification, properties and in situ localization of the amphibolic enzymes D-ribulose 5-phosphate 3-epimerase and transketolase from spinach chloroplasts (PMID 9523694).
  forward direction; tissue leaf; rate law Michaelis-Menten; pH 7.5; Km(D-Ribulose 5-phosphate) 0.00025 M, kcat/Km(D-Ribulose 5-phosphate) 550 M^-1 s^-1, kcat 0.1382 s^-1, concentration(D-Ribulose 5-phosphate) 0 to 0.003 M
Streptococcus pyogenes: ribulose-phosphate 3-epimerase (EC 5.1.3.1). Source: Structural basis for substrate specificity in phosphate binding (beta/alpha)8-barrels: D-allulose 6-phosphate 3-epimerase from Escherichia coli K-12 (PMID 18700786).
  forward direction; cofactor Co2+; pH 7.5; kcat/Km(D-Ribulose 5-phosphate) 3.2e+06 M^-1 s^-1, Km(D-Ribulose 5-phosphate) 0.0012 ± 0.0001 M, kcat 3800 ± 160 s^-1, concentration(D-Ribulose 5-phosphate) 6.25e-05 to 0.02 M
  forward direction; cofactor Mn2+; pH 7.5; concentration(D-Ribulose 5-phosphate) 6.25e-05 to 0.02 M, kcat 1600 ± 70 s^-1, Km(D-Ribulose 5-phosphate) 0.0022 ± 0.0003 M, kcat/Km(D-Ribulose 5-phosphate) 7100 M^-1 s^-1
  forward direction; cofactor Zn2+; pH 7.5; kcat/Km(D-Ribulose 5-phosphate) 1500 M^-1 s^-1, Km(D-Ribulose 5-phosphate) 0.0032 ± 0.0002 M, kcat 500 ± 20 s^-1, concentration(D-Ribulose 5-phosphate) 6.25e-05 to 0.02 M
Streptococcus pyogenes: ribulose-phosphate 3-epimerase (EC 5.1.3.1), rpe (Q9A1H8). Source: D-Ribulose 5-phosphate 3-epimerase: functional and structural relationships to members of the ribulose-phosphate binding (beta/alpha)8-barrel superfamily (PMID 16489742).
  forward direction; recombinant; pH 7.5; kcat 480 ± 160 s^-1, concentration(D-Ribulose 5-phosphate) 0.01 M
  forward direction; recombinant; pH 7.5; concentration(D-Ribulose 5-phosphate) 0.01 M, kcat 100 ± 45 s^-1
  forward direction; recombinant; pH 7.5; kcat 840 ± 80 s^-1, concentration(D-Ribulose 5-phosphate) 0.01 M
  forward direction; recombinant; pH 7.5; concentration(D-Ribulose 5-phosphate) 0.01 M, kcat 870 ± 80 s^-1
  forward direction; recombinant; pH 7.5; kcat 280 ± 50 s^-1, Km(D-Ribulose 5-phosphate) 0.0002 ± 4e-05 M, concentration(D-Ribulose 5-phosphate) 6.25e-05 to 0.02 M
  forward direction; concentration(D-Ribulose 5-phosphate) 0.01 M, kcat 200 ± 7 s^-1
  forward direction; kcat 270 ± 60 s^-1, concentration(D-Ribulose 5-phosphate) 0.01 M

Reaction: D-Ribulose 5-phosphate <-> D-Xylulose 5-phosphate (SABIO-RK)